ARG56 (SGD:S000000871)
GO-CAM causal activity model. Organism: Saccharomyces cerevisiae S288C.

Annotated activities:
- ARG56 has N-acetyl-gamma-glutamyl-phosphate reductase (NADP+) activity [PMID 1851947]
- ARG56 has acetylglutamate kinase activity [PMID 1851947]
- ARG56 acts in L-ornithine biosynthetic process [PMID 1851947]
- ARG56 acts in L-arginine biosynthetic process [PMID 12603335]
- ARG56 acts in regulation of DNA-templated transcription [PMID 15486299]
Other statements:
- ARG56 (located in mitochondrial matrix) [PMID 1851947]
- ARG56 (located in mitochondrion) [PMID 24769239]